# Interneurons
Organism: Homo sapiens
Source: PanglaoDB, cell type

Members (222):
- AAK1, ABAT, ABCC5, ABR, ACBD5, ACSL4, ADARB1, ADCY1, ADCY8, ADGRA1, ADGRL2, ADORA2A, AGAP1, AKAP8L, APOC3, AQP4, ARHGAP21, ARX, ATG12, BACE1, BRINP1, CACNA1E, CACNA1I, CACNB1, CACNG2, CACNG7, CALB1, CALB2, CALN1, CAMK2A, CAMK4, CAMKV, CASK, CCDC136, CCK, CCN2, CCN3, CDH4, CDHR1, CDK17, CDKL5, CGA, CHAT, CHN1, CHST1, CLDN9, CPLX1, CPNE5, CRH, CRHR1
- CXCL14, DCAF7, DDN, DEPTOR, DHRS3, DISP2, DLGAP1, DLX1, DLX2, DLX5, DNAJC6, DNM3, DZANK1, EID2, ELMO1, EML5, EN1, EOMES, ETV1, EVX1, FAM81A, FBXO11, FBXW11, FCHSD2, FGF12, FRRS1L, FRYL, GABBR2, GABRA4, GABRA5, GAD1, GAL, GATA2, GDA, GNG4, GRIA4, GRIN2D, GRM1, HAP1, HIVEP2, HLF, HPCAL4, HSPA12A, HTR3A, IDS, IGSF21, ILDR2, INAFM1, ISCA1, ISL1
- KCNA2, KCNC1, KCNC2, KCNIP2, KCNK9, KCNMA1, KCNQ5, L1CAM, LHX1, LHX3, LHX5, LHX6, LINGO1, LMO3, LPGAT1, LYNX1, LYPD1, MAGEE1, NAT14, NBEA, NCALD, NDNF, NEFM, NMB, NOS1, NPTXR, NPY, NRGN, NRIP3, NRN1, NRSN2, NTNG1, NXPH1, NXPH4, O70354, OPRM1, OXR1, P20826, PACSIN1, PARM1, PAX2, PAX6, PCBP3, PCF11, PCP4L1, PCSK2, PDE1A, PDE4A, PDP1, PIANP
- PITX1, PITX2, PLCB4, PLXNA1, PNOC, POU2F2, PRKCB, PRKCD, PRKCG, PSD3, PTPN3, PTPN4, PTPRO, PVALB, Q8K1T6, Q8VCT4, RAB15, RAB26, RAB3B, RAMP3, RELN, RGMA, RGS10, RGS17, RGS7BP, RORA, RORB, RPRML, SCAMP1, SCN2B, SCN8A, SCRT1, SEMA3E, SHISA6, SHISA8, SHISA9, SHOX2, SLC12A5, SLC16A1, SLC17A6, SLC17A7, SLC22A15, SLC36A1, SLC5A7, SPOCK3, SPTY2D1, SRGAP1, SRGAP3, SST, SURF1
- SV2B, SYN1, SYNPR, SYT13, SYT7, TACR1, TCEAL3, TH, TIMELESS, TMEM132D, TMEM163, TRH, TRIM9, TSHB, VEGFD, VGF, VIP, VLDLR, VSX2, ZDHHC17, ZDHHC22, ZIC4